NUP107: innate immunity interactions
Curated in InnateDB. Organism: Homo sapiens.

EED interacts with NUP107 (physical association). anti bait coimmunoprecipitation, epithelial cell, prostate gland, PMID 24457600; affinity chromatography technology, PMID 24457600
SUZ12 interacts with NUP107 (physical association). anti bait coimmunoprecipitation, epithelial cell, prostate gland, PMID 24457600; affinity chromatography technology, PMID 24457600